Brucella induces unfolded protein response and inflammatory response via GntR in alveolar macrophages
Brucella induces unfolded protein response and inflammatory response via GntR in alveolar macrophages. Dong Zhou, et al. Oncotarget. 2018 Jan 12;9(4):5184-5196. PMC5797042, F8

The GntR-like transcription regulator BSS2_II0438 can decrease the T4SS genes expression of B. suis. S2, which is involved in ERS pathway and the inflammatory response in GAMs.

Possible Homo sapiens genes, matched automatically to the figure's text: DDIT3, TNF, HSPA5, IL1B
